Organism: Bacteroides fragilis (strain YCH46)

Member: Phosphatidylglycerol--prolipoprotein diacylglyceryl transferase, gene lgt (BF4581), UniProt Q64MG9, EC 2.5.1.145
  L-cysteinyl-[prolipoprotein] + a 1,2-diacyl-sn-glycero-3-phospho-(1'-sn-glycerol) = an S-1,2-diacyl-sn-glyceryl-L-cysteinyl-[prolipoprotein] + sn-glycerol 1-phosphate + H(+) [RHEA:56712]
  Location: Cell inner membrane; Multi-pass membrane protein
  Function: Catalyzes the transfer of the diacylglyceryl group from phosphatidylglycerol to the sulfhydryl group of the N-terminal cysteine of a prolipoprotein, the first step in the formation of mature lipoproteins.
  Evidence for the pathway: by sequence model

Pathway: lipoprotein biosynthesis (diacylglyceryl transfer) (protein modification) in Bacteroides fragilis (strain YCH46).
